PCNA (Homo sapiens): relations recorded in Comparative Toxicogenomics Database
Gene-to-gene relations here were derived automatically, often by joining two papers through a shared chemical. They need not mean that one gene acts on the other.

PCNA controls expression of BCL2 [PMID 37483096].
PCNA has its expression controlled by AKT1; ATF2 [PMID 30090515]; BMI1 [PMID 35288261]; CASC9 [PMID 35238236]; CD274 [PMID 29960019]; CTNNB1; CXCL8 [PMID 33396024]; CYP3A4 [PMID 33884520]; EGFR [PMID 31773452]; EPO [PMID 23384249]; ERBB2 [PMID 31773452, 32890875, 33396024]; ESR1 [PMID 29134746, 33631300]; FANCA [PMID 37483096]; FGF2 [PMID 37664457]; GJA1 [PMID 34896440]; IFNA1 [PMID 20370541]; IFNA13 [PMID 20370541]; IGF1 [PMID 29990518]; KDM7A-DT [PMID 34773593]; LEP; MET; MIR134 [PMID 34773593]; MIR17 [PMID 37483096]; MIR19A [PMID 29864457]; MIR19B1 [PMID 29864457].
PCNA has its expression controlled by MIR222 [PMID 34862716]; MIR27B [PMID 30858031]; MIR300 [PMID 31048002]; MIR34A [PMID 30243731]; MIR372 [PMID 30858031]; NAT10 [PMID 35877022]; NIPBL [PMID 35435490]; NOX4 [PMID 28993239]; PIK3R3 [PMID 34773593]; PTPN11 [PMID 32417439]; RB1 [PMID 34862716]; SLC1A5 [PMID 33781819]; STAT3 [PMID 28444938]; TP53 [PMID 8570655, 36634904]; TRPM7 [PMID 37483096].
PCNA has its state changed by ABCB1 [PMID 15861398, 16537896]; ABCG2 [PMID 16537896, 19232821]; AKR1B1 [PMID 16537896, 37257577]; ALDH1A1 [PMID 16055921, 27793605]; ALDH1A2 [PMID 10862743, 12547725, 16055921, 16166285, 16368932, 16818722 and 4 more]; ALDH1A3 [PMID 16055921, 16207763, 16836633, 17473173, 17526768, 18831967 and 1 more]; AQP7 [PMID 11972053, 32406909]; AQP9 [PMID 11972053, 19341753, 32406909]; AS3MT [PMID 28537708, 32406909]; CTSL [PMID 23968587, 32406909]; CYP1B1 [PMID 19666078, 26872304]; CYP26A1 [PMID 16055921, 18059332]; CYP26B1 [PMID 16055921, 29379198]; DIO1 [PMID 16131326, 16935842, 17105838, 21565810, 22383522, 23397585]; DIO2 [PMID 22383522, 23397585, 26004626]; DIO3 [PMID 22383522, 23397585]; EGFR [PMID 17115032, 22692198, 23312004, 25825764, 25907674, 28102297 and 1 more]; FLOT1 [PMID 22669515, 25895662]; FLOT2 [PMID 22669515, 25895662]; GSTO1 [PMID 16930657, 32406909]; HCAR2 [PMID 16055921, 16386710]; HCAR3 [PMID 16055921, 16386710]; HMOX1 [PMID 16055921, 21660147]; OGA; PNP [PMID 12928150, 19248796, 32406909].
PCNA has its state changed by PPARG [PMID 16055921]; PTGDS [PMID 16055921, 16386710]; PTGS1 [PMID 16055921, 16386710]; RDH10 [PMID 16055921, 16982809]; SDR16C5 [PMID 16055921, 27793605]; SLC22A4 [PMID 16537896, 37453608]; SLC22A5 [PMID 16537896, 37453608]; SLC29A4 [PMID 16537896, 37453608]; SLC9A1 [PMID 16537896]; SLCO1B1 [PMID 16479312, 32406909].
PCNA is affected by (-)-quinic acid [PMID 21751221]; (R)-adrenaline [PMID 36423730]; (S)-naringenin [PMID 36235125]; (Z)-3-butylidenephthalide [PMID 23770345]; 1,3-thiazolidine-2,4-dione [PMID 15916743]; 17beta-estradiol [PMID 15072547, 15591033, 15845746, 16474171, 16557470, 16985261 and 13 more]; 17beta-hydroxy-5alpha-androstan-3-one [PMID 27132804]; 2,2',4,4'-Tetrabromodiphenyl ether [PMID 22233939, 31675489]; 2,2':5',2''-terthiophene [PMID 35691152]; 2,3,7,8-tetrachlorodibenzodioxine [PMID 16714409, 21802500, 22574217, 24680724, 29704546]; 2,4,6-tribromophenol [PMID 31675489]; 2,4-D [PMID 15878651]; 2,4-dibromophenyl 2,4,6-tribromophenyl ether [PMID 31675489]; 2-(2-amino-3-methoxyphenyl)chromen-4-one [PMID 26219504, 33818655]; 3,3',5,5'-tetrabromobisphenol A [PMID 31675489]; 3,3',5,5'-tetraiodothyroacetic acid [PMID 35151786]; 3,3',5-triiodo-L-thyronine [PMID 22383522]; 4,4'-sulfonyldiphenol [PMID 30352284]; 4-(N-nitrosomethylamino)-1-(3-pyridyl)butan-1-one [PMID 15890375, 16582591, 16835749, 35435490]; 4-hydroxyphenyl retinamide [PMID 16671099]; 4-nonylphenol [PMID 15461258]; 5-aza-2'-deoxycytidine [PMID 17630775]; 5-fluorouracil [PMID 16557594, 16709241, 18205257, 19272435, 29678497]; 5-methyltetrahydrofolic acid [PMID 16870008]; 7,12-dimethyltetraphene [PMID 21294050, 22248470, 22729742, 27091720, 29663660, 33347680].
PCNA is affected by Arsenic [PMID 12899209, 33396024]; Arsenic Trioxide [PMID 12783709, 16029599, 17390014, 17487067, 21565247]; Atropine [PMID 12762645]; Butylbenzyl phthalate [PMID 29864457, 30243731, 31016752]; CH-223191 [PMID 29704546]; Cinobufagin [PMID 21215801]; Copper [PMID 20971185, 30911355]; Delta(9)-tetrahydrocannabinol [PMID 18454173]; Docetaxel [PMID 21803027]; Enterolactone [PMID 19167446]; Glucose [PMID 25192544]; Glyphosate [PMID 31295307]; Gold [PMID 36057382]; L-glutamine [PMID 33781819]; LY294002 [PMID 34896440]; Mecamylamine [PMID 16835749]; Monobutylphthalate [PMID 38048874]; N'-Nitrosonornicotine [PMID 16582591, 16835749]; N(alpha)-methyl-L-tryptophan [PMID 31054353]; N-methyl-4-phenylpyridinium [PMID 16026605, 24810058, 26677001, 34773593]; N-methyl-N'-nitro-N-nitrosoguanidine [PMID 11516527, 12634122]; N-methyl-N-nitrosourea [PMID 16204460]; NORCANTHARIDIN [PMID 16681930]; Nicotine [PMID 18448488, 20106947]; Nutlin-3 [PMID 16439677].
PCNA is affected by Resveratrol [PMID 15122319, 16675471, 19167446, 20133117, 21209944, 21980390 and 2 more]; Rosiglitazone [PMID 20210794]; SB 203580 [PMID 32890875]; Selenium [PMID 11925459]; Silver [PMID 21611810, 26014281]; Tomentosin [PMID 32227673]; U0126 [PMID 29890199, 32890875, 33396024]; Y-27632 [PMID 17322126, 32417439]; actinomycin D [PMID 21533478]; afimoxifene [PMID 15072547, 29890199]; aflatoxin B1 [PMID 15890375, 20106945, 22100608, 27153756, 29445054]; all-trans-retinoic acid [PMID 15498508, 16055921, 33167477, 33493612, 34742744]; alpha-amanitin [PMID 21533478]; alvocidib [PMID 10441105]; andrographolide [PMID 35917943]; apigenin [PMID 26872304]; aristolochic acid A [PMID 33212167]; arsenite(3-) [PMID 15345372, 23974009, 28444938, 31773452, 32406909]; atrazine [PMID 22378314, 34146662]; avobenzone [PMID 29981360]; azadirachtin A [PMID 20429769]; azathioprine [PMID 22623647]; azoxystrobin [PMID 33512557]; bafilomycin A1 [PMID 33359579]; bathocuproine disulfonic acid [PMID 24614111].
PCNA is affected by benzo[a]pyrene [PMID 17690111, 20064835, 20106945, 20869020, 21802500, 22409540 and 1 more]; benzo[a]pyrene diol epoxide I [PMID 17944540, 20416286]; beta-aminopropionitrile [PMID 24614111]; betulinic acid [PMID 28254521]; bicalutamide [PMID 15638997]; biphenyl-4-amine [PMID 24857880]; bis(2-chloroethyl) sulfide [PMID 21524694]; bis(2-ethylhexyl) phthalate [PMID 31163220]; bisphenol A [PMID 10965916, 15461258, 16474171, 17268063, 18246544, 18839522 and 31 more]; brexpiprazole [PMID 37347510]; cadmium atom [PMID 33818655, 35301059]; calcidiol [PMID 21542014]; calcitriol [PMID 15728789, 15951637, 21542014, 21592394]; cannabidiol [PMID 27918106, 33244087, 36519830]; cerium trichloride [PMID 28954213]; chelator [PMID 30911355]; chrysophanol [PMID 30300626]; cilostazol [PMID 15723965]; cisplatin [PMID 11099651, 16803524, 18172885, 19723570, 21080177, 21532991 and 2 more]; cobalt dichloride [PMID 19320972, 19376846, 25192544]; copper(II) oxide [PMID 22077320]; copper(II) sulfate [PMID 19549813]; cortisol [PMID 17549480]; coumarin [PMID 32578917]; coumestrol [PMID 19167446].
PCNA is affected by crocidolite asbestos [PMID 17322126, 21570478, 23634900]; curcumin [PMID 16101141, 18226269, 23222814, 24831732, 27132804]; cycloheximide [PMID 21533478]; cyclosporin A [PMID 19224547, 20106945, 21632981, 25562108]; cylindrospermopsin [PMID 23726867, 30905859]; cyprodinil [PMID 26344002]; daidzein [PMID 21161820]; decabromodiphenyl ether [PMID 26602377, 29578053, 30300726, 31675489]; dexamethasone [PMID 21041162, 33359579]; diallyl trisulfide [PMID 29626521]; diazinon [PMID 22964155]; dibenz[a,h]anthracene [PMID 16269432]; dibenzo[a,l]pyrene [PMID 17690111, 22079312, 22409540]; dibutyl phthalate [PMID 15461258]; diclofenac [PMID 23506792]; dicrotophos [PMID 28302478]; dieckol [PMID 33051972, 36683349]; diethyl maleate [PMID 11875189]; dihydroxyacetone [PMID 32506039]; dioxygen [PMID 25030372, 26516004]; disodium selenite [PMID 16705456, 18175754]; diuron [PMID 35967413]; docosahexaenoic acid [PMID 16870008]; doxorubicin [PMID 16537896, 29803840, 36634904]; embelin [PMID 24694877].
PCNA is affected by endosulfan [PMID 29705383, 30090376]; enzacamene [PMID 30597193]; enzyme inhibitor [PMID 23301498]; eriocitrin [PMID 34724282]; fenhexamid [PMID 33484789]; fenofibrate [PMID 29134746]; fludioxonil [PMID 27539251]; fulvestrant [PMID 15072547, 16202921, 19016759, 31601247, 33484789]; gamma-linolenic acid [PMID 20664735]; genistein [PMID 12929590, 16149052, 16474171, 16985261, 17049845, 21161820 and 3 more]; glycitein [PMID 21161820]; hexachlorobenzene [PMID 26219504, 37169060]; hydrogen chloride [PMID 15046208]; hydrogen peroxide [PMID 21179406, 21751221]; hydroxyurea [PMID 18647660]; indometacin [PMID 17054584, 31916655]; isovitexin 8-C-beta-glucoside [PMID 21803027]; ivermectin [PMID 31400776, 32959892]; juglone [PMID 31916655]; lapatinib [PMID 32890875, 33396024]; leflunomide [PMID 28988120]; lipopolysaccharide [PMID 37483096]; malathion [PMID 12762645]; melatonin [PMID 21062352]; meloxicam [PMID 19709125].
PCNA is affected by menadione [PMID 20044591, 21533478]; methimazole [PMID 29990518]; methotrexate [PMID 21678067]; mevalonic acid [PMID 17322126]; mitomycin C [PMID 18647660]; mono(2-ethylhexyl) phthalate [PMID 30858031, 31351048, 33631300, 37364752, 38048874]; nefazodone [PMID 27288927]; nelfinavir [PMID 19106637]; nickel atom [PMID 25583101]; nickel sulfate [PMID 22714537]; niclosamide [PMID 31398420, 36318118]; nitrofen [PMID 17439724]; ochratoxin A [PMID 17316727]; olaparib [PMID 29567272]; orlistat [PMID 32045588]; ouabain [PMID 20460749, 21215801]; paclitaxel [PMID 9858906, 36683349]; palbociclib [PMID 20473330, 22869556]; paracetamol [PMID 15606129, 16701773, 16751229, 17562736, 17627974, 18469330 and 8 more]; parathion [PMID 12762645]; perfluorooctane-1-sulfonic acid [PMID 32790152]; perfluorooctanoic acid [PMID 22414604, 26879310, 32790152, 36326898]; phenobarbital [PMID 19159669]; picoxystrobin [PMID 33512557]; pinosylvin [PMID 23333577].
PCNA is affected by piroxicam [PMID 21858171]; poly(propyleneimine) analog [PMID 16308212]; polychlorobiphenyl [PMID 16474171]; potassium nitrate [PMID 15878651]; propofol [PMID 35238236]; pyrrolidine dithiocarbamate [PMID 31048002]; quercetin [PMID 14715546, 21632981, 27132804]; raloxifene hydrochloride [PMID 15731164, 16009171, 17220163]; reparixin [PMID 33396024]; ribavirin [PMID 33577917, 34919946]; scutellarin [PMID 25192544]; shikimic acid [PMID 31048002]; silicon dioxide [PMID 25895662, 35288261]; silver(1+) nitrate [PMID 22831968]; simvastatin [PMID 17428261, 18824851]; sirolimus [PMID 9151781, 19016759]; sodium arsenite [PMID 11241755, 11559025, 12634122, 12760830, 16507464, 16876216 and 15 more]; spiromesifen [PMID 36464354]; stattic [PMID 33396024]; sulforaphane; sunitinib [PMID 31533062]; tamibarotene [PMID 15498508]; tamoxifen [PMID 24758408]; testosterone [PMID 21592394, 33359661]; tetrathiomolybdate(2-) [PMID 24614111].
PCNA is affected by thapsigargin [PMID 22378314]; titanium dioxide [PMID 23825117]; topotecan [PMID 15923621]; transplatin [PMID 11099651]; trichloroethene [PMID 20709644, 33524428, 34896440]; troglitazone [PMID 11318962, 11834241, 15064713, 16374840, 19140230, 19631733]; tunicamycin [PMID 22378314]; tyrphostin AG 1478 [PMID 15923621]; zidovudine [PMID 20370541].
PCNA is in a complex with CDKN1A [PMID 7903056, 8861913]; G3BP1; MSH2 [PMID 9469823, 11005803, 16204460, 16303135]; MSH6 [PMID 11005803, 16204460, 16303135]; POLD3 [PMID 9114436, 9279361, 9563011, 11328591, 11968016]; RARA; RB1; RBL2.